Ganglioside GT1b alpha(NeuGc)(d20:0)

SwissLipids class SLM:000758608.
Synonyms: beta-D-galactosyl-(1->3)-[N-acetyl-alpha-neuraminosyl-(2->6)]-N-acetyl-beta-galactosaminyl-(1->4)-[alpha-N-glycoloylneuraminosyl-(2->8)-N-acetyl-alpha-neuraminosyl-(2->3)]-beta-D-galactosyl-(1->4)-beta-D-glucosyl-(1<->1')-ceramide(d20:0)(3-)
Parent class: beta-D-galactosyl-(1->3)-[N-acetyl-alpha-neuraminosyl-(2->6)]-N-acetyl-beta-galactosaminyl-(1->4)-[alpha-N-glycoloylneuraminosyl-(2->8)-N-acetyl-alpha-neuraminosyl-(2->3)]-beta-D-galactosyl-(1->4)-beta-D-glucosyl-(11')-ceramide(3-)
Formula: C80H133N5O48R
SMILES: [C@@]1(O[C@H]2[C@H]([C@H](O[C@H]([C@@H]2O)O[C@@H]3[C@H](O[C@@H](OC[C@@H]([C@@H](CCCCCCCCCCCCCCCCC)O)NC(=O)*)[C@@H]([C@H]3O)O)CO)CO)O[C@H]4[C@@H]([C@H]([C@@H](O)[C@H](O4)CO[C@]5(O[C@]([C@@H]([C@H](C5)O)NC(C)=O)([C@@H]([C@@H](CO)O)O)[H])C([O-])=O)O[C@@H]6O[C@@H]([C@@H]([C@@H]([C@H]6O)O)O)CO)NC(C)=O)(O[C@]([C@H](NC(=O)C)[C@H](C1)O)([C@@H]([C@H](O[C@]7(O[C@]([C@@H]([C@H](C7)O)NC(CO)=O)([C@@H]([C@@H](CO)O)O)[H])C([O-])=O)CO)O)[H])C([O-])=O
ChEBI: CHEBI:142067
Lipid structures in the class: 85